methoxy mycolic acid synthase MmaA3
KEGG ortholog K26593
Symbol: mmaA3

Pathways:
- Mycolic acid biosynthesis (map00074)

Genes in model organisms:
- Mycobacterium tuberculosis H37Rv: mmaA3

Cross-references:
- COG: COG2230

References:
- Yuan Y and Barry CE 3rd. A common mechanism for the biosynthesis of methoxy and cyclopropyl mycolic acids in Mycobacterium tuberculosis. Proc Natl Acad Sci U S A 93:12828-33 (1996) PMID:8917504
- PaweLczyk J and Kremer L. The Molecular Genetics of Mycolic Acid Biosynthesis. Microbiol Spectr 2:MGM2-0003-2013 (2014) doi:10.1128/microbiolspec.MGM2-0003-2013
